Pathway: lipid IV(A) biosynthesis
Organism: Stutzerimonas stutzeri (strain A1501) (Pseudomonas stutzeri)

Class: Glycolipid biosynthesis

Sub-pathway: lipid IV(A) from (3R)-3-hydroxytetradecanoyl-[acyl-carrier-protein] and UDP-N-acetyl-alpha-D-glucosamine
Step 1 of 6: Acyl-[acyl-carrier-protein]--UDP-N-acetylglucosamine O-acyltransferase, gene lpxA (PST_1549), UniProt A4VJT3, EC 2.3.1.129
  a (3R)-hydroxyacyl-[ACP] + UDP-N-acetyl-alpha-D-glucosamine = a UDP-3-O-[(3R)-3-hydroxyacyl]-N-acetyl-alpha-D-glucosamine + holo-[ACP] [RHEA:67812]
  Location: Cytoplasm
  Function: Involved in the biosynthesis of lipid A, a phosphorylated glycolipid that anchors the lipopolysaccharide to the outer membrane of the cell.
  Evidence for the pathway: by sequence model
Step 4 of 6: UDP-2,3-diacylglucosamine hydrolase, gene lpxH (PST_2050), UniProt A4VL70, EC 3.6.1.54
  UDP-2-N,3-O-bis[(3R)-3-hydroxytetradecanoyl]-alpha-D-glucosamine + H2O = 2-N,3-O-bis[(3R)-3-hydroxytetradecanoyl]-alpha-D-glucosaminyl 1-phosphate + UMP + 2 H(+) [RHEA:25213]
  Cofactors: Mn(2+)
  Location: Cell inner membrane; Peripheral membrane protein; Cytoplasmic side
  Function: Hydrolyzes the pyrophosphate bond of UDP-2,3-diacylglucosamine to yield 2,3-diacylglucosamine 1-phosphate (lipid X) and UMP by catalyzing the attack of water at the alpha-P atom. Involved in the biosynthesis of lipid A, a phosphorylated glycolipid that anchors the lipopolysaccharide to the outer membrane of the cell.
  Evidence for the pathway: by sequence model
Step 6 of 6: Tetraacyldisaccharide 4'-kinase, gene lpxK (PST_2636), UniProt A4VMT5, EC 2.7.1.130
  a lipid A disaccharide + ATP = a lipid IVA + ADP + H(+) [RHEA:67840]
  Evidence for the pathway: by sequence model
